Relations of Homo sapiens EIF2AK1 in HumanCyc, through Pathway Commons
The pairs below are inferred automatically from reactions and complexes. Any citations are for those, not for the pair itself.

EIF2AK1 catalyses a step that follows the step catalysed by OGA [PMID 11788610].